Pathway: biotin biosynthesis
Organism: Granulibacter bethesdensis (strain ATCC BAA-1260 / CGDNIH1)

Class: Cofactor biosynthesis

Member: 8-amino-7-oxononanoate synthase, gene GbCGDNIH1_0498, UniProt Q0BUV6, EC 2.3.1.47
  6-carboxyhexanoyl-[ACP] + L-alanine + H(+) = (8S)-8-amino-7-oxononanoate + holo-[ACP] + CO2 [RHEA:42288]
  Cofactors: pyridoxal 5'-phosphate

Sub-pathway: biotin from 7,8-diaminononanoate
Step 2 of 2: Biotin synthase, gene bioB (GbCGDNIH1_0499), UniProt Q0BUV5, EC 2.8.1.6
  (4R,5S)-dethiobiotin + (sulfur carrier)-SH + 2 reduced [2Fe-2S]-[ferredoxin] + 2 S-adenosyl-L-methionine = (sulfur carrier)-H + biotin + 2 5'-deoxyadenosine + 2 L-methionine + 2 oxidized [2Fe-2S]-[ferredoxin] [RHEA:22060]
  Cofactors: [4Fe-4S] cluster, [2Fe-2S] cluster
  Function: Catalyzes the conversion of dethiobiotin (DTB) to biotin by the insertion of a sulfur atom into dethiobiotin via a radical-based mechanism.
  Evidence for the pathway: by sequence model
